MNXR183120: reaction in the MetaNetX namespace

Reaction: CMP (MNXM1103302) + VI6NeuAc-nLc6Cer (MNXM13345) = CMP-N-acetyl-beta-neuraminate (MNXM1103953) + nLc6Cer (MNXM4137)
Not balanced or not checked.
Compounds:
- CMP (MNXM1103302; chebi:60377), C9H12N3O8P, charge -2, SMILES NC1=NC(=O)N([C@@H]2O[C@H](COP(=O)([O-])[O-])[C@@H](O)[C@H]2O)C=C1
- VI6NeuAc-nLc6Cer (MNXM13345; keggG:G00087)
- CMP-N-acetyl-beta-neuraminate (MNXM1103953; chebi:57812), C20H29N4O16P, charge -2, SMILES CC(=O)N[C@H]1[C@H]([C@H](O)[C@H](O)CO)O[C@](OP(=O)([O-])OC[C@H]2O[C@@H](N3C=CC(N)=NC3=O)[C@H](O)[C@@H]2O)(C(=O)[O-])C[C@@H]1O
- nLc6Cer (MNXM4137; hmdb:HMDB0062507), C60H105N3O33, charge 0, SMILES CCCCCCCCCCCCCC=C[C@@H](O)[C@H](CO[C@@H]1O[C@H](CO)[C@@H](O[C@@H]2O[C@H](CO)[C@H](O)[C@H](O[C@@H]3O[C@H](CO)[C@@H](O[C@@H]4O[C@H](CO)[C@H](O)[C@H](O[C@@H]5O[C@H](CO)[C@@H](O[C@@H]6O[C@H](CO)[C@H](O)[C@H](O)[C@H]6O)[C@H](O)[C@H]5N=C(C)O)[C@H]4O)[C@H](O)[C@H]3N=C(C)O)[C@H]2O)[C@H](O)[C@H]1O)N=C(C)O

The same reaction in each source database:
- ModelSEED rxn39656: CMP-N-acetylneuraminate + nLc6Cer = CMP + VI6NeuAc-nLc6Cer
